Organism: Homo sapiens

Regulation collected from pathway and interaction resources:
- FOXP3 (Forkhead box protein P3) regulates transcription of [this gene product] [HTRIdb; PMID 20554955]
- TP63 (Tumor protein 63) induces transcription of [this gene product] [HTRI, HTRIdb, DoRothEA confidence D; PMID 17521434]
- Binding partners, no direction known: SGTA [HuRI, IntAct, SPIKE; PMID 16189514, 25416956, 32296183]

Intercellular roles and location: cell surface, extracellular, intracellular, plasma membrane transmembrane, transmembrane

Target: SPPL2A
Identifier: Q8TCT8
Protein name: Signal peptide peptidase-like 2A